Ortholog: zinc finger CW-type PWWP domain protein 2
KEGG ortholog K24690
Symbol: ZCWPW2

[Functional classification]
  KEGG Orthology (KO) > Brite Hierarchies > Protein families: genetic information processing > Chromosome and associated proteins
  Chromosome and associated proteins > Eukaryotic type > Histone modification proteins > Other histone modification proteins

[Genes in model organisms]
  Homo sapiens (human): ZCWPW2
  Mus musculus (house mouse): Zcwpw2
  Rattus norvegicus (rat): Zcwpw2

[Cross-references]
  GO: 0035064

[References]
  Liu Y et al. Family-wide Characterization of Histone Binding Abilities of Human CW Domain-containing Proteins. J Biol Chem 291:9000-13 (2016) doi:10.1074/jbc.M116.718973
